# 3-phosphoshikimate 1-carboxyvinyltransferase (gene AROA, UniProt A7H3F2, HMDBP12930); also called 5-enolpyruvylshikimate-3-phosphate synthase, EPSP synthase, EPSPS

Organism: Campylobacter jejuni subsp. doylei 269.97
EC: 2.5.1.19
Specific function: Catalyzes the transfer of the enolpyruvyl moiety of phosphoenolpyruvate (PEP) to the 5-hydroxyl of shikimate-3-phosphate (S3P) to produce enolpyruvyl shikimate-3-phosphate and inorganic phosphate.
Domains: EPSP_synthase (PF00275)

## Associated metabolites
D-Erythrose; Shikimate-3-phosphate

## Pathways
Biosynthesis of amino acids (map01230); Biosynthesis of secondary metabolites (map01110); chorismate biosynthesis; Phenylalanine, tyrosine and tryptophan biosynthesis (map00400)

## Gene Ontology
Biological process: cellular amino acid biosynthetic process; aromatic amino acid family biosynthetic process; chorismate biosynthetic process
Cellular component: cytoplasm
Molecular function: 3-phosphoshikimate 1-carboxyvinyltransferase activity